Compound: Ajugarin I
KEGG compound C09058

Properties
* Formula: C24H34O7
* Exact mass: 434.2305
* Mol weight: 434.52

Classification
* Phytochemical compounds > Terpenoids > Diterpenoids (C20) > Clerodanes

Cross-references
* CAS: 62640-05-5
* PubChem: 11250
* KNApSAcK: C00003400
* NIKKAJI: J34.276I
